Pathway figure: Gal-1 pathways promoting EMT in cancer
Paper: Galectins in epithelial-mesenchymal transition: roles and mechanisms contributing to tissue repair, fibrosis and cancer metastasis. Elisa Perez-Moreno, et al. Biol Res. 2024;57(NA). PMC10993482, F5
Possible Homo sapiens genes, matched automatically to the figure's text: SMAD4, S1PR1, TLR4, PDK1, SMAD2, GLI1, SMAD3, CTNNB1, MTOR

Caption: Gal-1 pathways promoting EMT in cancer. (a) Gal-1 promotes EMT in gastric cancer cells through a TGFR-β/Smad pathway and can be blocked with the Gal-1 inhibitor ITD1. (b) Gal-1 secreted from gastric cancer cells or CAFs induces EMT through a mechanism involving β1-integrin and Gli-1. (c) Overexpression of Gal-1 in gastric cancer cells increases the levels of S1PR1 at the cell surface, which is required for Gal-1-induced EMT through an unknown pathway. (d) Overexpression of Gal-1 in ovarian cancer cells activates MAPK JNK/p38 signaling through an unknown mechanism promoting EMT. (e) Activation of TLR-4 induces Gal-1 via PI3K/AKT or ERK-AKT pathways leading to EMT. (f) Gal-1 overexpression in HCC cells induces EMT through a Integrin/FAK/PI3K/AKT pathway. (g-j) Examples of extracellular Gal-1 contribution to EMT, involving Ras/Rac1/MEKK4/JNK/AP (g) and FAK/PI3K/AKT/mTOR (h) in urothelial cancer cells, activation of NFkB signaling in pancreatic cancer cells (i) and activation of β -catenin pathway in colorectal cancer (j)
